Histidinol-phosphate aminotransferase (HIS5, YIL116W, UniProt P07172); also called Imidazole acetol-phosphate transaminase

Organism: Saccharomyces cerevisiae S288C
EC: 2.6.1.9
General function: Involved in transferase activity
Specific function: L-histidinol phosphate + 2-oxoglutarate = 3- (imidazol-4-yl)-2-oxopropyl phosphate + L-glutamate

Reactions:
Imidazole acetol-phosphate + L-Glutamic acid => Oxoglutaric acid + L-histidinol phosphate
Imidazole acetol-phosphate + L-Glutamic acid => L-histidinol phosphate + Oxoglutaric acid

Pathways:
Histidine Biosynthesis (PW002418); Phenylalanine metabolism (PW002437); Tyrosine metabolism (PW002441); Histidine metabolism (ec00340); Phenylalanine metabolism (ec00360); Phenylalanine, tyrosine and tryptophan biosynthesis (ec00400); Tyrosine metabolism (ec00350)

Metabolites:
Imidazole acetol-phosphate; L-histidinol phosphate; Oxoglutaric acid; L-Glutamic acid

Gene Ontology:
Function: binding; transferase activity, transferring nitrogenous groups; transaminase activity; cofactor binding; pyridoxal phosphate binding; catalytic activity; histidinol-phosphate transaminase activity; transferase activity
Process: cellular metabolic process; cellular amino acid and derivative metabolic process; cellular amino acid metabolic process; histidine family amino acid metabolic process; histidine metabolic process; histidine biosynthetic process; metabolic process; biosynthetic process

References:
PMID 3302607, PMID 9169870